MNXR136593: 2,3,4,5-tetrahydropyridine-2-carboxylate N-succinyltransferase

Reaction: succinyl-CoA (MNXM1104774) + L-1-piperideine-6-carboxylate (MNXM748) = (S)-2-succinylamino-6-oxoheptanedioate (MNXM1563) + CoA (MNXM727276)
Not balanced or not checked.
Compounds:
- succinyl-CoA (MNXM1104774; chebi:57292), C25H35N7O19P3S, charge -5, SMILES CC(C)(COP(=O)([O-])OP(=O)([O-])OC[C@H]1O[C@@H](N2C=NC3=C2N=CN=C3N)[C@H](O)[C@@H]1OP(=O)([O-])[O-])[C@@H](O)C(=O)NCCC(=O)NCCSC(=O)CCC(=O)[O-]
- L-1-piperideine-6-carboxylate (MNXM748; chebi:58769), C6H8NO2, charge -1, SMILES O=C([O-])[C@@H]1CCCC=N1
- (S)-2-succinylamino-6-oxoheptanedioate (MNXM1563; chebi:15685), C11H12NO8, charge -3, SMILES O=C([O-])CCC(=O)N[C@@H](CCCC(=O)C(=O)[O-])C(=O)[O-]
- CoA (MNXM727276; chebi:57287), C21H32N7O16P3S, charge -4, SMILES CC(C)(COP(=O)([O-])OP(=O)([O-])OC[C@H]1O[C@@H](N2C=NC3=C2N=CN=C3N)[C@H](O)[C@@H]1OP(=O)([O-])[O-])[C@@H](O)C(=O)NCCC(=O)NCCS

The same reaction in each source database:
- ModelSEED rxn11294 (2,3,4,5-tetrahydropyridine-2-carboxylate N-succinyltransferase; rll_466): Succinyl-CoA + delta1-Piperideine-6-L-carboxylate = CoA + N-Succinyl-L-2-amino-6-oxopimelate
